Left side:
- (5Z,8Z,11Z)-eicosatrienoate [(5Z,8Z,11Z)-icosatrienoate]: CHEBI:78043; formula C20H33O2, charge -1; SMILES CCCCCCCC/C=C\C/C=C\C/C=C\CCCC(=O)[O-]
- reduced [NADPH--hemoprotein reductase]: GENERIC:11964; reactive part FMNH2 (CHEBI:57618)
- O2 [dioxygen]: CHEBI:15379; formula O2, charge 0; SMILES O=O
Right side:
- 20-hydroxy-(5Z,8Z,11Z)-eicosatrienoate [20-HETrE(1−)]: CHEBI:132026; formula C20H33O3, charge -1; SMILES O=C([O-])CCC/C=C\C/C=C\C/C=C\CCCCCCCCO
- oxidized [NADPH--hemoprotein reductase]: GENERIC:11965; reactive part FMN (CHEBI:58210)
- H2O [water]: CHEBI:15377; formula H2O, charge 0; SMILES O
- H(+) [hydron]: CHEBI:15378; formula H, charge 1; SMILES [H+]
Reaction SMILES (left to right): CCCCCCCC/C=C\C/C=C\C/C=C\CCCC(=O)[O-].CC1=C(C)C=C2C(=C1)NC1=C(NC(=O)NC1=O)N2C[C@H](O)[C@H](O)[C@H](O)COP(=O)([O-])[O-].O=O>>O=C([O-])CCC/C=C\C/C=C\C/C=C\CCCCCCCCO.CC1=C(C)C=C2C(=C1)/N=C1/C(=O)[N-]C(=O)N=C1N2C[C@H](O)[C@H](O)[C@H](O)COP(=O)([O-])[O-].[H]O[H].[H+]
Status: approved, chemically balanced.

Enzymes curated in Swiss-Prot (2 proteins, 1 organisms):
- Homo sapiens (Human): CYP4F2, Cytochrome P450 4F2 (P78329; physiological direction left-to-right; experimental; PMID:18577768); CYP4F3, Cytochrome P450 4F3 (Q08477; physiological direction left-to-right; experimental; PMID:18577768)

Literature: PMID:18577768

These participants make up RHEA:50164: (5Z,8Z,11Z)-eicosatrienoate + reduced [NADPH--hemoprotein reductase] + O2 = 20-hydroxy-(5Z,8Z,11Z)-eicosatrienoate + oxidized [NADPH--hemoprotein reductase] + H2O + H(+)
